MNXR172950: glycine hydroxymethyltransferase

Reaction: holo-SHMT (MNXM1100181) + D-serine (MNXM694) = Enzyme-ligand complex (MNXM162296)
Not balanced or not checked.
Compounds:
- holo-SHMT (MNXM1100181; sabiorkM:31069)
- D-serine (MNXM694; chebi:35247), C3H7NO3, charge 0, SMILES [NH3+][C@H](CO)C(=O)[O-]
- Enzyme-ligand complex (MNXM162296; sabiorkM:29030)
EC numbers: 2.1.2.1 (glycine hydroxymethyltransferase)

The same reaction in each source database:
- SABIO-RK 15182: D-Serine + holo-SHMT = Enzyme-ligand complex
